Adiponectin (gene ADIPOQ, UniProt Q15848, HMDBP02512, locus 3q27); also called 30 kDa adipocyte complement-related protein, ACRP30, Adipocyte complement-related 30 kDa protein, Adipocyte, C1q and collagen domain-containing protein, Adipose most abundant gene transcript 1 protein, Gelatin-binding protein, apM-1

Organism: Homo sapiens
Location: Secreted
General function: Involved in cytokine activity
Specific function: Important adipokine involved in the control of fat metabolism and insulin sensitivity, with direct anti-diabetic, anti-atherogenic and anti-inflammatory activities. Stimulates AMPK phosphorylation and activation in the liver and the skeletal muscle, enhancing glucose utilization and fatty-acid combustion. Antagonizes TNF-alpha by negatively regulating its expression in various tissues such as liver and macrophages, and also by counteracting its effects. Inhibits endothelial NF-kappa-B signaling through a cAMP-dependent pathway. May play a role in cell growth, angiogenesis and tissue remodeling by binding and sequestering various growth factors with distinct binding affinities, depending on the type of complex, LMW, MMW or HMW
Domains: Collagen; (PF01391), C1q (PF00386)

Associated metabolites:
Cyclic AMP

References:
PMID 15489334, PMID 15340161, PMID 8619847, PMID 10095105, PMID 10403784, PMID 8947845, PMID 10961870, PMID 10982546, PMID 11479627, PMID 12878598, PMID 16497731, PMID 10918532, PMID 11812766, PMID 12086969, PMID 12354786